Regulon: cg2615 regulon
Species: Corynebacterium glutamicum ATCC 13032
Database: CoryneRegNet 7

Repressed targets (3):
Operon starting at cg2616
  - vanB (cg2617): experimental, PMID 15971090, 17183485, 25535273
  - vanA (cg2616): site taaactaactaagagttta and aactaactaagagtttaggtatttggtt, experimental, PMID 15971090, 17183485, 25535273
  - vanK (cg2618): experimental, PMID 15971090, 17183485, 25535273
